# cel-miR-84-5p

Organism: Caenorhabditis elegans
Source: miRTarBase
Content: experimentally tested microRNA to target interactions; genes are those of the organism named

Repressed targets with strong evidence (1):
- let-60 (Ras protein let-60): GFP reporter assay; PMID 15766527
